# Module M65: amino sugar catabolic process

Organism: Escherichia coli str. K-12 substr. MG1655
Source: Abasy Atlas
Method: natural decomposition of the regulatory network into locally independent modules

Genes:
- frlA: fructoselysine / psicoselysine transporter
- frlB: fructoselysine 6-phosphate deglycase monomer
- frlC: fructoselysine 3-epimerase
- frlD: fructoselysine 6-kinase
- frlR: predicted DNA-binding transcriptional regulator

Enriched processes: amino sugar catabolic process (GO:0046348, q = 2.6e-02)
